SynGO synapse annotation of Tdrd5
Organism: Mus musculus
Type: Gene Ontology causal activity model
Rationale: The protein co-purifies with post-synaptic densities in a purification scheme starting from juvenile mouse hippocampus, and is identified by mass spectrometry. - The protein is listed in Sup.Table S12 tab "other fractions". 19/09/2018 Pim - Protein mentioned on row 272 of Suppl.Table.12. Experimental description: "juvenile mouse hippocampus"
Gene products: Tdrd5

Annotated activities:
1. activity of Tdrd5 [PMID 25211037]
   occurs in: synapse (part of hippocampal formation) [PMID 25211037]